Protein lipoylation via endogenous pathway in Nitrobacter hamburgensis (strain DSM 10229 / NCIMB 13809 / X14)

Class: Protein modification

Sub-pathway: protein N(6)-(lipoyl)lysine from octanoyl-[acyl-carrier-protein]
Step 1 of 2: Octanoyltransferase, gene lipB (Nham_2163), UniProt Q1QLD9, EC 2.3.1.181
  octanoyl-[ACP] + L-lysyl-[protein] = N(6)-octanoyl-L-lysyl-[protein] + holo-[ACP] + H(+) [RHEA:17665]
  Location: Cytoplasm
  Evidence for the pathway: by sequence model
Step 2 of 2: Lipoyl synthase, gene lipA (Nham_1831), UniProt Q1QMA2, EC 2.8.1.8
  [[Fe-S] cluster scaffold protein carrying a second [4Fe-4S](2+) cluster] + N(6)-octanoyl-L-lysyl-[protein] + 2 oxidized [2Fe-2S]-[ferredoxin] + 2 S-adenosyl-L-methionine + 4 H(+) = [[Fe-S] cluster scaffold protein] + N(6)-[(R)-dihydrolipoyl]-L-lysyl-[protein] + 4 Fe(3+) + 2 hydrogen sulfide + 2 5'-deoxyadenosine + 2 L-methionine + 2 reduced [2Fe-2S]-[ferredoxin] [RHEA:16585]
  Cofactors: [4Fe-4S] cluster
  Location: Cytoplasm
  Function: Catalyzes the radical-mediated insertion of two sulfur atoms into the C-6 and C-8 positions of the octanoyl moiety bound to the lipoyl domains of lipoate-dependent enzymes, thereby converting the octanoylated domains into lipoylated derivatives.
  Evidence for the pathway: by sequence model
